Pathway figure: Costunolide biosynthetic pathway in Asteraceae
Paper: Lettuce Costunolide Synthase (CYP71BL2) and Its Homolog (CYP71BL1) from Sunflower Catalyze Distinct Regio- and Stereoselective Hydroxylations in Sesquiterpene Lactone Metabolism. Nobuhiro Ikezawa, et al. J Biol Chem. 2011 Jun 17;286(24):21601-21611. PMC3122218, F1

Caption: Costunolide biosynthetic pathway in Asteraceae. COS, costunolide synthase.
